MNXR100778: Isobutyrate exchange

Reaction: Isobutyrate (MNXM1137661) [side 1] = Isobutyrate (MNXM1137661) [side 2]
Mass and charge balanced. Transport between compartments.
Compounds:
- Isobutyrate (MNXM1137661; biggM:ibt)

The same reaction in each source database:
- BiGG EX_ibt_e (Isobutyrate exchange): Isobutyrate [model boundary] = Isobutyrate [extracellular]
- BiGG IBTtex (Isobutyrate transport via diffusion (extracellular to periplasm)): Isobutyrate [periplasm] = Isobutyrate [extracellular]
